Organism: Bos taurus
Type: enzyme
General function: Involved in nucleic acid binding

## Associated metabolites
trans-Aconitic acid

Protein: BRUNOL4 protein (gene BRUNOL4, UniProt A6H776, BMDBP01732)